S-adenosyl-L-methionine biosynthesis in Trichormus variabilis (strain ATCC 29413 / PCC 7937) (Anabaena variabilis)

Class: Amino-acid biosynthesis

Sub-pathway: S-adenosyl-L-methionine from L-methionine
Step 1 of 1: S-adenosylmethionine synthase, gene metK (Ava_0780), UniProt Q3MF32, EC 2.5.1.6
  L-methionine + ATP + H2O = S-adenosyl-L-methionine + phosphate + diphosphate [RHEA:21080]
  Cofactors: Mg(2+), K(+)
  Location: Cytoplasm
  Evidence for the pathway: by sequence model
